Pathway figure: Single-Cell Profiling Reveals the Origin of Phenotypic Variability in Adipogenesis
Paper: Single-Cell Profiling Reveals the Origin of Phenotypic Variability in Adipogenesis. Thuc T. Le, et al. PLoS One. 2009;4(4):e5189. PMC2663816, F1
Candidate Homo sapiens genes, from OCR of the figure and alias matching: RS1, CA1, DES

Caption: (A) The effects of adipogenic stimulants on adipogenesis. IBMX and dexamethasone induce expression of lipid synthesis enzymes. Insulin activates kinase signaling pathway leading to glucose import. A product of glycolysis, acetyl CoA, serves as a substrate for lipid synthesis enzymes. Akt kinase activates expression of insulin degradation enzyme (IDE) which allows recycling of surface insulin receptor. (B) 3T3-L1 cells as single computing units. Inputs are defined as IBMX/dexamethasone, insulin, and glucose. Signal processing is defined as cellular activities induced by input signals which include adipogenic gene expression, insulin signaling, and insulin-stimulated glucose import. Output is defined as intracellular lipid droplets formation.
